Caption: GNE catalyzes the first two steps of this pathway. The respective enzymatic reactions are indicated in bold. Note, that UDP-GlcNAc is supplied from fructose-6-phosphate by the hexosamine pathway, and that CMP-Neu5Ac is formed in the nucleus. Feed-back inhibition of the UDP-GlcNAc 2-epimerase activity of GNE by CMP-Neu5Ac is further indicated.
Paper: UDP-GlcNAc 2-epimerase/ManNAc kinase (GNE), a master regulator of sialic acid synthesis. Stephan Hinderlich, et al. Top Curr Chem. ;366:97-137. PMC4161665, F1
Pathway figure: UDP-GlcNAc 2-epimerase/ManNAc kinase (GNE), a master regulator of sialic acid synthesis
